MNXR178938: Maltose transport in via proton symport

Reaction: PMF (MNXM01) [side 1] + D-maltose (MNXM1106000) [side 1] = PMF (MNXM01) [side 2] + D-maltose (MNXM1106000) [side 2]
Mass and charge balanced. Transport between compartments.
Compounds:
- PMF (MNXM01; mnx:PMF), H, charge 1, SMILES [H+]
- D-maltose (MNXM1106000; chebi:17306), C12H22O11, charge 0, SMILES OC[C@H]1O[C@H](O[C@H]2[C@H](O)[C@@H](O)C(O)O[C@@H]2CO)[C@H](O)[C@@H](O)[C@@H]1O

The same reaction in each source database:
- BiGG MALTt2 (Maltose transport in via proton symport): H+ [cytosol] + Maltose C12H22O11 [cytosol] = H+ [extracellular] + Maltose C12H22O11 [extracellular]
- MetaCyc TRANS-RXN-245: maltose [outside] + H+ [outside] => maltose [inside] + H+ [inside]
- ModelSEED rxn09673 (TRANS-RXNAVI-26524.ce.brachyexp.CPD-3609_CPD-3609; General alpha-glucoside permease; maltose ABC transporter permease protein; maltose transport in via proton symport): H+ [outside] + Maltose [outside] = H+ [inside] + Maltose [inside]
- ModelSEED rxn29655 (TRANS-RXNAVI-26524.ce.brachyexp.MALTOSE_MALTOSE; General alpha-glucoside permease; maltose ABC transporter permease protein; maltose transport in via proton symport): H+ [outside] + Maltose [outside] = H+ [inside] + Maltose [inside]
